Pathway figure: The relationship between binding of ligands to the pattern recognition AGE receptor, RAGE and inflammation, gene expression, oxidative and nitrosative stress, and damage to the macro- and microvasculature
Paper: The Question Is, My Dear Watson, Why Did the Dog Not Bark?. Aaron Vinik. Diabetes Care. 2011 Apr;34(4):1060-1063. PMC3064024, F1

Caption: The relationship between binding of ligands to the pattern recognition AGE receptor, RAGE and inflammation, gene expression, oxidative and nitrosative stress, and damage to the macro- and microvasculature. Elevated levels of glucose bind to proteins and form AGEs (I), which bind to RAGEs. RAGE signaling activates NADPH oxidase (II) and production of reactive oxygen species (ROS) (III). Increased ROS increases advance oxidation protein products (AOPPs), more AGEs, and AGE-modification of oxidized LDLs (oxLDLs). Furthermore, increased ROS may deplete glutathione, thereby suppressing glyoxalase I activity, a mechanism favoring further AGE accumulation (IV). AGEs, AOPPs, macrophage glycoprotein (MAC-1), and AGE-oxLDL ligands of RAGE sustain stimulation of RAGE, and these processes, together with increased ROS, activate key transcription factors such as nuclear factor-κB (NF-κB) and Egr-1 (V), which increase gene transcription factors and activate inflammatory mechanisms (VI). Consequences include increased migration and activation of RAGE-expressing neutrophils, monocytes/macrophages, T-cells, and dendritic cells (VII). This results in the release of the proinflammatory RAGE ligands S100/calgranulins and high-mobility group protein box-1 (HMGB1). In this inflammatory environment, further AGEs may be formed as well. Via interaction with RAGE, these ligands magnify activation of NF-κB, Agr-1, and other factors (VIII), thereby amplifying cellular stress and tissue damage leading to neurovascular and bone dysfunction. Soluble RAGE (sRAGE) formed from cleavage of RAGE by disintegrins such as ADAM 10, a metalloproteinase, and β- and γ-secretases. sRAGE or a spliced variant (esRAGE) compete for binding of ligands to RAGE, and a deficiency could theoretically initiate the sequence of events activating an inflammatory cascade with an increase in the expression of proinflammatory cytokines (E-selectin, endothelin-1 tissue factor, vascular endothelial growth factor, and other proinflammatory cytokines [interleukin-6 and tumor necrosis factor-α]) and damage to neurons, kidney, eye, the vasculature, and even bone. Increasing sRAGE or its administration could competitively reduce activation of the AGE/RAGE pathway and it consequences. Modified with permission from Yan et al. (). (A high-quality digital representation of this figure is available in the online issue.)
